MNXR164517: medium-chain acyl-CoA ligase

Reaction: diphosphate + AMP + a medium-chain fatty acyl-CoA = ATP + a medium-chain fatty acid + CoA
Not balanced or not checked.
EC numbers: 6.2.1.2 (medium-chain acyl-CoA ligase)

The same reaction in each source database:
- MetaCyc RXN-19957: a medium chain fatty acid + coenzyme A + ATP => a medium-chain fatty acyl-CoA + AMP + diphosphate
- MetaCyc RXN-19959: a medium-chain 2,3,4-saturated fatty acid + coenzyme A + ATP => a medium-chain 2,3,4-saturated fatty acyl CoA + diphosphate + AMP
